cyclohexane-1-carboxamide + H2O = cyclohexane-1-carboxylate + NH4(+)
Rhea reaction RHEA:87051

Participants:
- cyclohexane-1-carboxamide [Cyclohexanecarboxamide]: CHEBI:231034; formula C7H13NO, charge 0
- H2O [water]: CHEBI:15377; formula H2O, charge 0; SMILES O
- cyclohexane-1-carboxylate [cyclohexanecarboxylate]: CHEBI:27804; formula C7H11O2, charge -1; SMILES O=C([O-])C1CCCCC1
- NH4(+) [ammonium]: CHEBI:28938; formula H4N, charge 1; SMILES [NH4+]
Status: approved, chemically balanced.
Specific form of: a monocarboxylic acid amide + H2O = a monocarboxylate + NH4(+) (RHEA:12020)

Literature: PMID:11453462
